transmembrane 4 L6 family member 5
KEGG ortholog K24920
Symbol: TM4SF5

Genes in model organisms:
- Homo sapiens (human): TM4SF5
